EC 4.4.1.1: cystathionine gamma-lyase (BRENDA) (part 4 of 9)
Reaction: 2-aminobut-2-enoate = 2-iminobutanoate

Inhibitors (-):
- administration of CSE inhibitors enhances the glucose uptake of adipocytes; Rattus norvegicus [Feng 2009]
- cystathionine gamma-lyase encoded by CYS3 is repressed by addition of cysteine to the growth medium; Saccharomyces cerevisiae [Hiraishi 2008]
- dexamethasone reduces the expression of cystathionine gamma lyase. Also reduces LPS-induced upregulation of CSE in fetal liver cells. 6-amino-4-(4-phenoxyphenylethylamino) quinazoline (QNZ) 10 nM, a selective inhibitor of transcription via the NF-kappaB pathway, abolishs lipopolysaccharide-induced upregulation of CSE expression; Rattus norvegicus [Li 2008b]
- extent to which inactivation occurs with the various mercury-containing compounds in descending order: Cys-S-Hg-S-Cys, HgCl2, CH3Hg-S-Cys; Rattus norvegicus [Bridges 2012]
- inhibitory effect of the chelating agents and related compounds is at least partly and in some instances completely eliminated in the presence of an increased concentration of pyridoxal 5'-phosphate; Rattus norvegicus [Matsuo 1958a]
- no inhibition by 4-hydroxybutyrate; Homo sapiens [Manna 2014]
- no or poor inhibition by methylselenocysteine, D-cycloserine, pargyline, and parsalmide; Escherichia coli [Asimakopoulou 2013]
- not inhibitory: EDTA; Limosilactobacillus reuteri [De Angelis 2002]
- the reaction of cystathionase with cystathionine and homoserine decreases rapidly with time. The reaction becomes inhibited, probably by the formation of a stable enzyme-bound intermediate. The inhibition can be partially relieved by pyridoxal 5'-phosphate, NaCl, alpha-keto acids, and other compounds. These agents prevent the inhibition by providing an environment that helps to decrease the nucleophilicity of the sulfhydryl; Rattus norvegicus [Brown 1975]
- (DL)-propargylglycine (chronical treatment of rats with CGL inhibitor (DL)-propargylglycine or cystathionine beta-synthase inhibitor aminooxyacetic acid or a combination of both. Only the rats with combination therapy show a decrease in urinary sulfate excretion rate, which is associated with an increase in mean arterial pressure. Urine flow and sodium excretion are also increased in combination group as consequent to the increase in mean arterial pressure. Glomerular filtration rate does not alter due to these treatments, renal blood flow is lowered only in the combination group compared to the control group); Rattus norvegicus [Roy 2012]
- 1,10-phenanthroline (2 mM, 20% inhibition); Rattus norvegicus [Matsuo 1958a]
- 1-nitroso-2-naphthol-3,6-disulfonic acid (2 mM, 55% inhibition); Rattus norvegicus [Matsuo 1958a]
- 2-(4-methoxyanilino)-2-oxoethyl-(2E)-2-[(3-fluoropyridin-2-yl)methylidene]hydrazine-1-carbodithioate (compound shows at least 400fold selectivity for CSEgamma over inhibition of cystathionine beta-synthase); Homo sapiens [Bhattacharjee 2017]
- 2-(prop-2-yn-1-ylamino)acetic acid; Rattus norvegicus [Siebert 2008]
- 3-methyl-2-benzothiazolinone (31% residual activity at 5 mM); Limosilactobacillus reuteri [De Angelis 2002]
- 3-Methyl-2-benzothiazolinone hydrazone; Limosilactobacillus fermentum, Lactococcus lactis [Smacchi 1998, Bruinenberg 1997]
- 4-chloromercuribenzoate; Rattus norvegicus [Bridges 2012]
- 5,5'-dithiobis(2-nitrobenzoate); Rattus norvegicus [Brown 1975]
- 5,5'-dithiobis(2-nitrobenzoate) (8 of the 12 -SH groups in native enzyme react reversibly. Cystathionine at high concentrations, partially relieves the inhibition); Rattus norvegicus [Brown 1974]
- 6-diazo-5-oxonorleucine; Aspergillus carneus [El-Sayed 2015b]
- 8-Hydroxyquinoline-5-sulfonic acid (2 mM, 13% inhibition); Rattus norvegicus [Matsuo 1958a]
- acetoacetate (treatment with 0.025-0.035 mM H2O2, 4-8 mM acetoacetate and high D-glucose of 25 mM causes a significant decrease in enzyme protein expression, enzyme activity, and H2S levels, and an increase in intracellular reactive oxygen species production compared with those in normal controls); Homo sapiens [Manna 2014]
- AgNO3 (alpha,beta-elimination L-homoserine); Streptomyces phaeochromogenes [Nagasawa 1984]
- Ala (competitive); Treponema denticola [Chu 1999]
- alpha-amino-gamma-aminooxybutanoate; Rattus norvegicus [Alston 1981]
- aminoethoxyvinylglycine; Homo sapiens [Steegborn 1999]
- Aminooxyacetate; Rattus norvegicus [Beeler 1976]
- aminooxyacetic acid; Escherichia coli [Asimakopoulou 2013]
- aminooxyacetic acid (chronical treatment of rats with CGL inhibitor (DL)-propargylglycine or cystathionine beta-synthase inhibitor aminooxyacetic acid or a combination of both. Only the rats with combination therapy show a decrease in urinary sulfate excretion rate, which is associated with an increase in mean arterial pressure. Urine flow and sodium excretion are also increased in combination group as consequent to the increase in mean arterial pressure. Glomerular filtration rate does not alter due to these treatments, renal blood flow is lowered only in the combination group compared to the control group); Rattus norvegicus [Roy 2012]
- beta,beta,beta-trifluoroalanine; Rattus norvegicus [Alston 1981]
- beta,beta,beta-trifluoroalanine (irreversible); Rattus norvegicus [Silverman 1977]
- beta,beta,beta-trifluoroalanine (the epsilon-NH2 group of the active-site Lys forms a Schiff base with pyridoxal 5'phosphate is capable of interacting with the beta carbon of the suicide inactivator beta,beta,beta-trifluoroalanine); Rattus norvegicus [Fearon 1982]
- beta-cyano-L-Ala (alpha,beta-elimination L-homoserine); Streptomyces phaeochromogenes [Nagasawa 1984]
- Beta-cyano-L-alanine; Mus musculus [Li 2010]
- Beta-cyano-L-alanine (10 mM inhibits testosterone induced H2S biosynthesis); Rattus norvegicus [Bucci 2008]
- Beta-cyano-L-alanine (pretreating adiopose tissues with the CSE inhibitor beta-cyano-L-alanine (BCA) (2 mmol/l) for 20 min significantly decreased the endogenous H2S production by 89%, as compared with controls); Rattus norvegicus [Feng 2009]
- Beta-cyanoalanine; Mus musculus, Escherichia coli [Gadalla 2010, Asimakopoulou 2013]
- Beta-cyanoalanine (reversible inhibitor of CSE); Oryctolagus cuniculus [Srilatha 2009]
- beta-trifluoromethyl-D,L-Ala (i.e. 2-amino-4,4,4-trifluorobutanoate); Rattus norvegicus [Alston 1981]
- Ca2+ (0.1 mM, weak); Rattus norvegicus [Matsuo 1958a]
- carboxymethoxylamine; Lactococcus lactis [Bruinenberg 1997]
- Cd2+ (strong); Rattus norvegicus [Matsuo 1958a]
- CH3-Hg-S-Cys (the cysteine S-conjugate of Hg2+ is a potent irreversible enzyme inhibitor); Rattus norvegicus [Bridges 2012]
- Co2+ (0.1 mM, weak); Rattus norvegicus [Matsuo 1958a]
- Cr2+ (0.1 mM, weak); Rattus norvegicus [Matsuo 1958a]
- Cu2+ (strong); Rattus norvegicus [Matsuo 1958a]
- cycloserine; Streptomyces phaeochromogenes [Nagasawa 1984]
- cycloserine (D-cycloserine); Streptomyces phaeochromogenes [Nagasawa 1987]
- cycloserine (DL-cycloserine); Lactococcus lactis [Bruinenberg 1997]
- cycloserine (partially competitive); Rattus norvegicus [Braunstein 1984]
- Cys; Rattus norvegicus, Neurospora sp. [Braunstein 1984, Flavin 1971, Kanzaki 1987, Flavin 1964, Matsuo 1958a]
- Cys (above 10 mM, inhibits replacement reaction with L-homoserine and L-Cys); Streptomyces phaeochromogenes [Yamada 1984]
- Cys (the regulatory site of the enzyme is specific for L-Cys); Streptomyces phaeochromogenes [Kanzaki 1987]
- Cys-S-Hg-S-Cys (the cysteine S-conjugate of Hg2+ is a potent irreversible enzyme inhibitor); Rattus norvegicus [Bridges 2012]
- cysteamine; Rattus norvegicus [Braunstein 1984]
- cysteine persulfide; Rattus norvegicus [Araki 2023]
- D-glucose (treatment with 0.025-0.035 mM H2O2, 4-8 mM acetoacetate and high D-glucose of 25 mM causes a significant decrease in enzyme protein expression, enzyme activity, and H2S levels, and an increase in intracellular reactive oxygen species production compared with those in normal controls); Homo sapiens [Manna 2014]
- dichloro-D,L-Ala; Rattus norvegicus [Silverman 1976]
- DL-Penicillamine (3% residual activity at 5 mM); Limosilactobacillus reuteri [De Angelis 2002]
- DL-propargylalanine; Mus musculus [Linden 2008]
- DL-propargylglycine; Rattus norvegicus, Mus musculus, Homo sapiens, Oryctolagus cuniculus, Sus scrofa [Wang 2008, Kaneko 2009, Sun 2009, Webb 2008, Tripatara 2008, Wu 2009, Lee 2008, Tamizhselvi 2008, Xu 2008, Mancardi 2009, Ohia 2010, Nishimura 2009, Elsey 2010, Wang 2009, Xia 2009, Kraus 2009, Lee 2009b, Kandil 2010, d’Emmanuele di Villa Bianca 2009, Taniguchi 2009]
- DL-propargylglycine (2% residual activity at 5 mM); Limosilactobacillus reuteri [De Angelis 2002]
- DL-propargylglycine (an irreversible enzyme inhibitor, molecular mechanism of DL-propargylglycine action in vivo); Leishmania major [Giordana 2014]
- DL-propargylglycine (elevates blood pressure); Mus musculus [Yang 2008]
- DL-propargylglycine (irreversible inhibitor); Homo sapiens [Fang 2009]
- DL-propargylglycine (irreversible inhibitor of CSE); Homo sapiens, Mus musculus, Rattus norvegicus [Martin 2010, Li 2009, Kang 2009]
- DL-propargylglycine (potent inhibitor); Gymnopilus dilepis [Yao 2022]
- DL-propargylglycine (pretreating adiopose tissues with the CSE inhibitor DL-propargylglycine (PPG) (10 mmol/l) for 20 min significantly decreased the endogenous H2S production by 85%, as compared with controls); Rattus norvegicus [Feng 2009]
- DL-propargylglycine (selective inhibitor of cystathionine gamma-lyase); Sus scrofa [Opere 2009]
- EDTA (2 mM, 13% inhibition); Rattus norvegicus [Matsuo 1958a]
- Fe2+ (0.1 mM, weak); Rattus norvegicus [Matsuo 1958a]
- Fe3+ (0.1 mM, weak); Rattus norvegicus [Matsuo 1958a]
- Gly (competitive); Treponema denticola [Chu 1999]
- H2O2 (treatment with 0.025-0.035 mM H2O2, 4-8 mM acetoacetate and high D-glucose of 25 mM causes a significant decrease in enzyme protein expression, enzyme activity, and H2S levels, and an increase in intracellular reactive oxygen species production compared with those in normal controls); Homo sapiens [Manna 2014]
- Hg2+ (HgCl2, alpha,beta-elimination L-homoserine); Streptomyces phaeochromogenes [Nagasawa 1984]
- Hg2+ (strong); Rattus norvegicus [Matsuo 1958a]
- HgCl2 (a potent irreversible enzyme inhibitor, but HgCl2 is also a strong inactivator of cystathionine gamma-lyase); Rattus norvegicus [Bridges 2012]
- hydroxylamine; Streptomyces phaeochromogenes, Rattus norvegicus, Limosilactobacillus fermentum, Lactococcus lactis, Escherichia coli [Nagasawa 1987, Matsuo 1958a, Smacchi 1998, Bruinenberg 1997, Asimakopoulou 2013]
- hydroxylamine (alpha,beta-elimination of L-homoserine); Streptomyces phaeochromogenes [Nagasawa 1984]
- iodoacetamide (22% residual activity at 2.5 mM); Limosilactobacillus reuteri [De Angelis 2002]
- iodoacetate; Aspergillus carneus [El-Sayed 2015b]
- Iodosobenzoate; Rattus norvegicus [Matsuo 1958a, Bridges 2012]
- isoniazid; Escherichia coli [Asimakopoulou 2013]
- Isonicotinic acid hydrazide; Rattus norvegicus [Matsuo 1958a]
- L-aminoethoxyvinylglycine; Escherichia coli [Asimakopoulou 2013]
- L-Asn (weak); Treponema denticola [Chu 1999]
- L-beta-oxalyl amino-L-alanine (inhibition only after long exposure); Mus musculus [Diwakar 2007]
- L-cysteine (0.4 mM, 6% residual activity); Oncorhynchus mykiss [Goto 2005]
- L-cysteine (inhibits alpha,gamma elimination activity); Saccharomyces cerevisiae [Yamagata 2003]
- L-cysteine (substrate inhibition mainly due to removal of cofactor); Saccharomyces cerevisiae [Yamagata 2002]
- L-Met (weak); Treponema denticola [Chu 1999]
- L-propargylglycine; Mus musculus [Diwakar 2007]
- L-Thr (weak); Treponema denticola [Chu 1999]
- L-Val (weak); Treponema denticola [Chu 1999]
- Mercurials; Neurospora sp. [Flavin 1971]
- Mg2+ (0.1 mM, weak); Rattus norvegicus [Matsuo 1958a]
- Mn2+ (0.1 mM, weak); Rattus norvegicus [Matsuo 1958a]
- N-ethylmaleimide; Rattus norvegicus [Bridges 2012]
- N-ethylmaleimide (81% residual activity at 5 mM); Limosilactobacillus reuteri [De Angelis 2002]
- N-prop-2-yn-1-ylglycine; Sus scrofa [Kulkarni 2009]
- Na2S2 (pretreatment of immobilized enzyme with Na2S2 causes the inhibition of its beta-lyase activity toward L-cystine); Rattus norvegicus [Araki 2023]
- Na2S3 (pretreatment of immobilized enzyme with Na2S3 causes the inhibition of its beta-lyase activity toward L-cystine); Rattus norvegicus [Araki 2023]
- Na2S4 (pretreatment of immobilized enzyme with 0.01 mM Na2S4 causes the inhibition of its beta-lyase activity toward L-cystine, which is completely recovered by the addition of dithiothreitol or Tris-(2-carboxyethyl)phosphine); Rattus norvegicus [Araki 2023]
- NaCl (5% w/v); Lactococcus lactis [Bruinenberg 1997]
- NaCl (59% residual activity at 5 mM); Limosilactobacillus reuteri [De Angelis 2002]
- NEM (0.05 mM, inhibition is partly relieved by 0.2 mM 2,3-dimercaptopropanol); Rattus norvegicus [Matsuo 1958a]
- NH4Cl/NH4OH buffer; Streptomyces phaeochromogenes [Yamada 1984]
- Ni2+ (0.1 mM, weak); Rattus norvegicus [Matsuo 1958a]
- O2 (homogenized gills produces H2S enzymatically, and H2S production is inhibited by O2, whereas mitchondrial H2S consumption is O2 dependent); Oncorhynchus mykiss [Olson 2008]
- PCMB (0.05 mM, inhibition is partly relieved by 0.2 mM 2,3-dimercaptopropanol); Rattus norvegicus [Matsuo 1958a]
- PCMB (alpha,beta-elimination L-homoserine); Streptomyces phaeochromogenes [Nagasawa 1984]
- Penicillamine; Rattus norvegicus [Braunstein 1984]
- Penicillamine (D-penicillamine; L-penicillamine); Streptomyces phaeochromogenes, Lactococcus lactis [Nagasawa 1987, Bruinenberg 1997]
- Penicillamine (alpha,beta-elimination of L-homoserine; D-penicillamine; L-penicillamine); Streptomyces phaeochromogenes [Nagasawa 1984]
- phenylhydrazine; Streptomyces phaeochromogenes [Nagasawa 1987]
- phenylhydrazine (2.8% residual activity at 5 mM); Limosilactobacillus reuteri [De Angelis 2002]
- phenylhydrazine (alpha,beta-elimination L-homoserine as substrate); Streptomyces phaeochromogenes [Nagasawa 1984]
- propargyl glycine; Oncorhynchus mykiss [Olson 2008]
- propargylglycine; Rattus norvegicus, Homo sapiens, Lactococcus lactis, Mus musculus, Oncorhynchus mykiss, Sus scrofa, Escherichia coli, Aspergillus carneus [Stipanuk 1982, Silverman 1977, Steegborn 1999, Bruinenberg 1997, Okuno 2006, Goto 2005, Chen 2007, Akahoshi 2006, Monjok 2008, Li 2010, Lee 2014, Asimakopoulou 2013, El-Sayed 2015b]
- propargylglycine (10 mM inhibits testosterone induced H2S biosynthesis); Rattus norvegicus [Bucci 2008]
- propargylglycine (alpha,beta-elimination L-homoserine); Streptomyces phaeochromogenes [Nagasawa 1984]
- Semicarbazide; Streptomyces phaeochromogenes, Limosilactobacillus fermentum, Lactococcus lactis [Nagasawa 1987, Smacchi 1998, Bruinenberg 1997]
- Semicarbazide (11% residual activity at 5 mM); Limosilactobacillus reuteri [De Angelis 2002]
- Semicarbazide (alpha,beta-elimination L-homoserine as substrate); Streptomyces phaeochromogenes [Nagasawa 1984]
- Ser (competitive); Treponema denticola [Chu 1999]
- Sodium bisulfite; Rattus norvegicus [Matsuo 1958a]
- Sodium borohydride; Rattus norvegicus [Matsuo 1958a]
- Sodium cyanide (alpha,beta-elimination, 1 mM, 82% inhibition); Streptomyces phaeochromogenes [Nagasawa 1984]
- streptozotocin (livers from streptozotocin-treated type I diabetic rats have lower levels of enzyme protein expression, enzyme activity, reduced tissue H2S formation, and increased reactive oxygen species production compared with those of controls); Rattus norvegicus [Manna 2014]
- trifluoro-Ala; Homo sapiens [Steegborn 1999]
- trifluoro-Ala (trifluoro-D,L-Ala); Rattus norvegicus [Silverman 1976]
- trifluoroalanine; Escherichia coli [Asimakopoulou 2013]
- Zn2+ (0.1 mM, weak); Rattus norvegicus [Matsuo 1958a]
- Zn2+ (ZnCl2, alpha,beta-elimination L-homoserine); Streptomyces phaeochromogenes [Nagasawa 1984]

References:
[Braunstein 1984] Braunstein, A.E.; Goryachenkova, E.V. The beta-replacement-specific pyridoxal-P-dependent lyases (1984), Adv. Enzymol. Relat. Areas Mol. Biol., 56, 1-89.
[Nagasawa 1987] Nagasawa, T.; Kanzaki, H.; Yamada, H. Cystathionine gamma-lyase from Streptomyces phaeochromogenes (1987), Methods Enzymol., 143, 486-492.
[Stipanuk 1982] Stipanuk, M.H.; Beck, P.W. Characterization of the enzymic capacity for cysteine desulphhydration in liver and kidney of the rat (1982), Biochem. J., 206, 267-277.
[Flavin 1971] Flavin, M.; Slaughter, C. gamma-Cystathionase (Neurospora) (1971), Methods Enzymol., 17B, 433-439.
[Kanzaki 1987] Kanzaki, H.; Nagasawa, T.; Yamada, H. Insight into the active site of Streptomyces cystathionine gamma-lyase based on the results of studies on its substrate specificity (1987), Biochim. Biophys. Acta, 913, 45-50.
[Fearon 1982] Fearon, C.W.; Rodkey, J.A.; Abeles, R.H. Identification of the active-site residue of gamma-cystathionase labeled by the suicide inactivator beta, beta, beta-trifluoroalanine (1982), Biochemistry, 21, 3790-3794.
[Alston 1981] Alston, T.A.; Maramatsu, H.; Ueda, T.; Bright, H.J. Inactivation of gamma-cystathionase by gamma-fluorinated amino acids (1981), FEBS Lett., 128, 293-297.
[Silverman 1977] Silverman, R.B.; Abeles, R.H. Mechanism of inactivation of gamma-cystathionase by beta,beta,beta-trifluoroalanine (1977), Biochemistry, 16, 5515-5520.
[Silverman 1976] Silverman, R.B.; Abeles, R.H. Inactivation of pyridoxal phosphate dependent enzymes by mono- and polyhaloalanines (1976), Biochemistry, 15, 4718-4723.
[Beeler 1976] Beeler, T.; Churchich, J.E. Reactivity of the phosphopyridoxal groups of cystathionase (1976), J. Biol. Chem., 251, 5267-5271.
[Brown 1974] Brown, F.C.; DeFoor, M.C. Gamma-cystathionase of rat liver. The role of sulfhydryl groups in the catalytic function (1974), Eur. J. Biochem., 46, 317-322.
[Brown 1975] Brown, F.C. gamma-Cystathionase of rat liver: effects of pyridoxal phosphate and other compounds on reaction rates (1975), Arch. Biochem. Biophys., 171, 378-384.
[Flavin 1964] Flavin, M.; Segal, A. Purification and properties of the cystathionine gamma-cleavage enzyme of Neurospora (1964), J. Biol. Chem., 239, 2220-2227.
[Matsuo 1958a] Matsuo, Y.; Greenberg, D.M. A crystalline enzyme that cleaves homoserine and cystathionine (1958), J. Biol. Chem., 234, 507-515.
[Yamada 1984] Yamada, H.; Kanzaki, H.; Nagasawa, T. Synthesis of L-cystathionine by the gamma-replacement reaction of cystathionine gamma-lyase from Streptomyces phaeochromogenes (1984), J. Biotechnol., 1, 205-217.
[Smacchi 1998] Smacchi, E.; Gobbetti, M. Purification and characterization of cystathionine gamma-lyase from Lactobacillus fermentum DT41 (1998), FEMS Microbiol. Lett., 166, 197-202.
[Chu 1999] Chu, L.; Ebersole, J.L.; Kurzban, G.P.; Holt, S.C. Cystalysin, a 46-kDa L-cysteine desulfhydrase from Treponema denticola: biochemical and biophysical characterization (1999), Clin. Infect. Dis., 28, 442-450.
[Steegborn 1999] Steegborn, C.; Clausen, T.; Sondermann, P.; Jacob, U.; Worbs, M.; Marinkovic, S.; Huber, R.; Wahl, M.C. Kinetics and inhibition of recombinant human cystathionine gamma-lyase. Toward the rational control of transsulfuration (1999), J. Biol. Chem., 274, 12675-12684.
[Bruinenberg 1997] Bruinenberg, P.G.; de Roo, G.; Limsowtin, G.K.Y. Purification and characterization of cystathionine gamma-lyase from Lactococcus lactis subsp. cremonis SK11: possible role in flavor compound formation during cheese maturation (1997), Appl. Environ. Microbiol., 63, 561-566.
[Nagasawa 1984] Nagasawa, T.; Kanzaki, H.; Yamada, H. Cystathionine gamma-lyase of Streptomyces phaeochromogenes. The occurrence of cystathionine gamma-lyase in filamentous bacteria and its purification and characterization (1984), J. Biol. Chem., 259, 10393-10403.
[Yamagata 2002] Yamagata, S.; Isaji, M.; Yamane, T.; Iwama, T. Substrate inhibition of L-cysteine alpha,beta-elimination reaction catalyzed by L-cystathionine gamma-lyase of Saccharomyces cerevisiae (2002), Biosci. Biotechnol. Biochem., 66, 2706-2709.
[Yamagata 2003] Yamagata, S.; Yasugahira, T.; Okuda, Y.; Iwama, T. Conversion of the aminocrotonate intermediate limits the rate of gamma-elimination reaction catalyzed by L-cystathionine gamma-lyase of the yeast Saccharomyces cerevisiae (2003), J. Biochem., 134, 607-613.
[De Angelis 2002] De Angelis, M.; Curtin, A.C.; McSweeney, P.L.; Faccia, M.; Gobbetti, M. Lactobacillus reuteri DSM 20016: purification and characterization of a cystathionine gamma-lyase and use as adjunct starter in cheesemaking (2002), J. Dairy Res., 69, 255-267.
[Okuno 2006] Okuno, T.; Ueno, H.; Nakamuro, K. Cystathionine gamma-lyase contributes to selenomethionine detoxification and cytosolic glutathione peroxidase biosynthesis in mouse liver (2006), Biol. Trace Elem. Res., 109, 155-171.
[Goto 2005] Goto, T.; Osada, Y.; Funatsu, H.; Sugiyama, H.; Takagi, S.; Mochizuki, A. Characterization of cystathionine g-lyase in the liver of rainbow trout Oncorhynchus mykiss (2005), Fish. Sci., 71, 245-247.
[Chen 2007] Chen, C.; Xin, H.; Zhu, Y. Hydrogen sulfide: third gaseous transmitter, but with great pharmacological potential (2007), Acta Pharmacol. Sin., 28, 1709-1716.
[Akahoshi 2006] Akahoshi, N.; Izumi, T.; Ishizaki, Y.; Ishii, I. Differential induction of cystathionine gamma-lyase in the livers and kidneys of mouse dams during gestation and lactation (2006), Biol. Pharm. Bull., 29, 1799-1802.
[Diwakar 2007] Diwakar, L.; Ravindranath, V. Inhibition of cystathionine-gamma-lyase leads to loss of glutathione and aggravation of mitochondrial dysfunction mediated by excitatory amino acid in the CNS (2007), Neurochem. Int., 50, 418-426.
[Siebert 2008] Siebert, N.; Cantre, D.; Eipel, C.; Vollmar, B. H2S contributes to the hepatic arterial buffer response and mediates vasorelaxation of the hepatic artery via activation of K(ATP) channels (2008), Am. J. Physiol. Gastrointest. Liver Physiol., 295, G1266-G1273.
[Olson 2008] Olson, K.R.; Healy, M.J.; Qin, Z.; Skovgaard, N.; Vulesevic, B.; Duff, D.W.; Whitfield, N.L.; Yang, G.; Wang, R.; Perry, S.F. Hydrogen sulfide as an oxygen sensor in trout gill chemoreceptors (2008), Am. J. Physiol. Regul. Integr. Comp. Physiol., 295, R669-R680.
[Feng 2009] Feng, X.; Chen, Y.; Zhao, J.; Tang, C.; Jiang, Z.; Geng, B. Hydrogen sulfide from adipose tissue is a novel insulin resistance regulator (2009), Biochem. Biophys. Res. Commun., 380, 153-159.
[Wang 2008] Wang, Y.F.; Mainali, P.; Tang, C.S.; Shi, L.; Zhang, C.Y.; Yan, H.; Liu, X.Q.; DU, J.B. Effects of nitric oxide and hydrogen sulfide on the relaxation of pulmonary arteries in rats (2008), Chin. Med. Sci., 121, 420-423.
[Hiraishi 2008] Hiraishi, H.; Miyake, T.; Ono, B. Transcriptional regulation of Saccharomyces cerevisiae CYS3 encoding cystathionine gamma-lyase (2008), Curr. Genet., 53, 225-234.
[Bucci 2008] Bucci, M.; Mirone, V.; Di Lorenzo, A.; Vellecco, V.; Roviezzo, F.; Brancaleone, V.; Ciro, I.; Cirino, G. Hydrogen Sulphide Is Involved in Testosterone Vascular Effect (2008), Eur. Urol., 56, 378-383.
[Monjok 2008] Monjok, E.M.; Kulkarni, K.H.; Kouamou, G.; McKoy, M.; Opere, C.A.; Bongmba, O.N.; Njie, Y.F.; Ohia, S.E. Inhibitory action of hydrogen sulfide on muscarinic receptor-induced contraction of isolated porcine irides (2008), Exp. Eye Res., 87, 612-616.
[Kaneko 2009] Kaneko, Y.; Kimura, T.; Taniguchi, S.; Souma, M.; Kojima, Y.; Kimura, Y.; Kimura, H.; Niki, I. Glucose-induced production of hydrogen sulfide may protect the pancreatic beta-cells from apoptotic cell death by high glucose (2009), FEBS Lett., 583, 377-382.
[Sun 2009] Sun, Q.; Collins, R.; Huang, S.; Holmberg-Schiavone, L.; Anand, G.S.; Tan, C.H.; van-den-Berg, S.; Deng, L.W.; Moore, P.K.; Karlberg, T.; Sivaraman, J. Structural basis for the inhibition mechanism of human cystathionine {gamma}-lyase, an enzyme responsible for the production of H2S (2009), J. Biol. Chem., 284, 3076-3085.
[Linden 2008] Linden, D.R.; Sha, L.; Mazzone, A.; Stoltz, G.J.; Bernard, C.E.; Furne, J.K.; Levitt, M.D.; Farrugia, G.; Szurszewski, J.H. Production of the gaseous signal molecule hydrogen sulfide in mouse tissues (2008), J. Neurochem., 106, 1577-1585.
[Webb 2008] Webb, G.D.; Lim, L.H.; Oh, V.M.; Yeo, S.B.; Cheong, Y.P.; Ali, M.Y.; El Oakley, R.; Lee, C.N.; Wong, P.S.; Caleb, M.G.; Salto-Tellez, M.; Bhatia, M.; Chan, E.S.; Taylor, E.A.; Moore, P.K. Contractile and vasorelaxant effects of hydrogen sulfide and its biosynthesis in the human internal mammary artery (2008), J. Pharmacol. Exp. Ther., 324, 876-882.
[Tripatara 2008] Tripatara, P.; Patel, N.S.; Collino, M.; Gallicchio, M.; Kieswich, J.; Castiglia, S.; Benetti, E.; Stewart, K.N.; Brown, P.A.; Yaqoob, M.M.; Fantozzi, R.; Thiemermann, C. Generation of endogenous hydrogen sulfide by cystathionine gamma-lyase limits renal ischemia/reperfusion injury and dysfunction (2008), Lab. Invest., 88, 1038-1048.
[Wu 2009] Wu, L.; Yang, W.; Jia, X.; Yang, G.; Duridanova, D.; Cao, K.; Wang, R. Pancreatic islet overproduction of H2S and suppressed insulin release in Zucker diabetic rats (2009), Lab. Invest., 89, 59-67.
[Kulkarni 2009] Kulkarni, K.H.; Monjok, E.M.; Zeyssig, R.; Kouamou, G.; Bongmba, O.N.; Opere, C.A.; Njie, Y.F.; Ohia, S.E. Effect of hydrogen sulfide on sympathetic neurotransmission and catecholamine levels in isolated porcine iris-ciliary body (2009), Neurochem. Res., 34, 400-406.
[Lee 2008] Lee, A.T.; Shah, J.J.; Li, L.; Cheng, Y.; Moore, P.K.; Khanna, S. A nociceptive-intensity-dependent role for hydrogen sulphide in the formalin model of persistent inflammatory pain (2008), Neuroscience, 152, 89-96.
[Tamizhselvi 2008] Tamizhselvi, R.; Moore, P.K.; Bhatia, M. Inhibition of hydrogen sulfide synthesis attenuates chemokine production and protects mice against acute pancreatitis and associated lung injury (2008), Pancreas, 36, e24-e31.
[Yang 2008] Yang, G.; Wu, L.; Jiang, B.; Yang, W.; Qi, J.; Cao, K.; Meng, Q.; Mustafa, A.K.; Mu, W.; Zhang, S.; Snyder, S.H.; Wang, R. H2S as a physiologic vasorelaxant: hypertension in mice with deletion of cystathionine gamma-lyase (2008), Science, 322, 587-590.
[Xu 2008] Xu, M.; Wu, Y.M.; Li, Q.; Wang, X.; He, R.R. Electrophysiological effects of hydrogen sulfide on pacemaker cells in sinoatrial nodes of rabbits (2008), Sheng Li Xue Bao, 60, 175-180.
[Li 2008b] Li, L.; Whiteman, M.; Moore, P.K. Dexamethasone inhibits lipopolysacharide-induced hydrogen sulfide biosynthesis in intact cells and in an animal model of endotoxic shock (2008), J. Cell. Mol. Med., 13, 2684-2692.
[Li 2010] Li, Q.; Sun. B.; Wang, X.; Jin, Z.; Zhou, Y.; Dong, L.; Jiang, L.H.; Rong, W. A crucial role for hydrogen sulfide in oxygen sensing via modulating large conductance calcium-activated potassium channels (2010), Antioxid. Redox Signal., 12, 1179-1189.
[Mancardi 2009] Mancardi, D.; Penna, C.; Merlino, A.; Del Soldato, P.; Wink, D.A.; Pagliaro, P. Physiological and pharmacological features of the novel gasotransmitter: hydrogen sulfide (2009), Biochim. Biophys. Acta, 87, 864-872.
[Ohia 2010] Ohia, S.E.; Opere, C.A.; Monjok, E.M.; Kouamou, G.; Leday, A.M.; Njie-Mbye, Y.F. Role of hydrogen sulfide production in inhibitory action of L-cysteine on isolated porcine irides (2010), Curr. Eye Res., 35, 402-407.
[Martin 2010] Martin, G.R.; McKnight, G.W.; Dicay, M.S.; Coffin, C.S.; Ferraz, J.G.; Wallace, J.L. Hydrogen sulphide synthesis in the rat and mouse gastrointestinal tract (2010), Dig. Liver Dis., 42, 103-109.
[Li 2009] Li, X.; Jin, H.; Bin, G.; Wang, L.; Tang, C.; Du, J. Endogenous hydrogen sulfide regulates pulmonary artery collagen remodeling in rats with high pulmonary blood flow (2009), Exp. Biol. Med., 234, 504-512.
[Nishimura 2009] Nishimura, S.; Fukushima, O.; Ishikura, H.; Takahashi, T.; Matsunami, M.; Tsujiuchi, T.; Sekiguchi, F.; Naruse, M.; Kamanaka, Y.; Kawabata, A. Hydrogen sulfide as a novel mediator for pancreatic pain in rodents (2009), Gut, 58, 762-770.
[Elsey 2010] Elsey, D.J.; Fowkes, R.C.; Baxter, G.F. L-cysteine stimulates hydrogen sulfide synthesis in myocardium associated with attenuation of ischemia-reperfusion injury (2010), J. Cardiovasc. Pharmacol. Ther., 15, 53-59.
[Wang 2009] Wang, Q., Liu, H.R., Mu, Q., Rose, P., Zhu, Y.Z. S-propargyl-cysteine protects both adult rat hearts and neonatal cardiomyocytes from ischemia/hypoxia injury: the contribution of the hydrogen sulfide-mediated pathway (2009), J. Cardiovasc. Pharmacol., 54, 139-146.
[Gadalla 2010] Gadalla, M.M.; Snyder, S.H. Hydrogen sulfide as a gasotransmitter (2010), J. Neurochem., 113, 14-26.
[Xia 2009] Xia, M.; Chen, L.; Muh, R.W.; Li, P.L.; Li, N. Production and actions of hydrogen sulfide, a novel gaseous bioactive substance, in the kidneys (2009), J. Pharmacol. Exp. Ther., 329, 1056-1062.
[Srilatha 2009] Srilatha, B.; Hu, L.; Adaikan, G.P.; Moore, P.K. Initial characterization of hydrogen sulfide effects in female sexual function (2009), J. Sex Med., 6, 1875-1884.
[Kang 2009] Kang, K.; Zhao, M.; Jiang, H.; Tan, G.; Pan, S.; Sun, X. Role of hydrogen sulfide in hepatic ischemia-reperfusion-induced injury in rats (2009), Liver Transpl., 15, 1306-1314.
[Kraus 2009] Kraus, J.P.; Hasek, J.; Kozich, V.; Collard, R.; Venezia, S.; Janosíková, B.; Wang, J.; Stabler, S.P.; Allen, R.; Jakobs, C.; Finn, C.T.; Chien, Y.H.; Hwu, W.L.; Hegele, R.A.; Mudd, S.H. Cystathionine gamma-lyase: Clinical, metabolic, genetic, and structural studies (2009), Mol. Genet. Metab., 97, 250-259.
[Lee 2009b] Lee, M.; Schwab, C.; Yu, S.; McGeer, E.; McGeer, P.L. Astrocytes produce the antiinflammatory and neuroprotective agent hydrogen sulfide (2009), Neurobiol. Aging, 30, 1523-1534.
[Kandil 2010] Kandil, S., Brennan, L., McBean, G.J. Glutathione depletion causes a JNK and p38MAPK-mediated increase in expression of cystathionine-gamma-lyase and upregulation of the transsulfuration pathway in C6 glioma cells (2010), Neurochem. Int., 56, 611-619.
[Opere 2009] Opere, C.A.; Monjok, E.M.; Kulkarni, K.H.; Njie, Y.F.; Ohia, S.E. Regulation of [3H] D-aspartate release from mammalian isolated retinae by hydrogen sulfide (2009), Neurochem. Res., 34, 1962-1968.
[Fang 2009] Fang, L.P.; Lin, Q.; Tang, C.S.; Liu, X.M. Hydrogen sulfide attenuates epithelial-mesenchymal transition of human alveolar epithelial cells (2009), Pharmacol. Res., 61, 298-305.
[d’Emmanuele di Villa Bianca 2009] d’Emmanuele di Villa Bianca, R.; Sorrentino, R.; Maffia, P.; Mirone, V.; Imbimbo, C.; Fusco, F.; De Palma, R.; Ignarro, L.J.; Cirino, G. Hydrogen sulfide as a mediator of human corpus cavernosum smooth-muscle relaxation (2009), Proc. Natl. Acad. Sci. USA, 106, 4513-4518.
[Taniguchi 2009] Taniguchi, E.; Matsunami, M.; Kimura, T.; Yonezawa, D.; Ishiki, T.; Sekiguchi, F.; Nishikawa, H.,; Maeda, Y.; Ishikura, H.; Kawabata, A. Rhodanese, but not cystathionine-gamma-lyase, is associated with dextran sulfate sodium-evoked colitis in mice: a sign of impaired colonic sulfide detoxification? (2009), Toxicology, 264, 96-103.
[Roy 2012] Roy, A.; Khan, A.H.; Islam, M.T.; Prieto, M.C.; Majid, D.S. Interdependency of cystathione gamma-lyase and cystathione beta-synthase in hydrogen sulfide-induced blood pressure regulation in rats (2012), Am. J. Hypertens., 25, 74-81.
[Bridges 2012] Bridges, C.C.; Krasnikov, B.F.; Joshee, L.; Pinto, J.T.; Hallen, A.; Li, J.; Zalups, R.K.; Cooper, A.J. New insights into the metabolism of organomercury compounds: mercury-containing cysteine S-conjugates are substrates of human glutamine transaminase K and potent inactivators of cystathionine gamma-lyase (2012), Arch. Biochem. Biophys., 517, 20-29.
[Lee 2014] Lee, Z.W.; Low, Y.L.; Huang, S.; Wang, T.; Deng, L.W. The cystathionine beta-lyase/hydrogen sulfide system maintains cellular glutathione status (2014), Biochem. J., 460, 425-435.
[Asimakopoulou 2013] Asimakopoulou, A.; Panopoulos, P.; Chasapis, C.T.; Coletta, C.; Zhou, Z.; Cirino, G.; Giannis, A.; Szabo, C.; Spyroulias, G.A.; Papapetropoulos, A. Selectivity of commonly used pharmacological inhibitors for cystathionine beta synthase (CBS) and cystathionine gamma lyase (CSE) (2013), Br. J. Pharmacol., 169, 922-932.
[Manna 2014] Manna, P.; Gungor, N.; McVie, R.; Jain, S.K. Decreased cystathionine-gamma-lyase (CSE) activity in livers of type 1 diabetic rats and peripheral blood mononuclear cells (PBMC) of type 1 diabetic patients (2014), J. Biol. Chem., 289, 11767-11778.
[Giordana 2014] Giordana, L.; Mantilla, B.S.; Santana, M.; Silber, A.M.; Nowicki, C. Cystathionine gamma-lyase, an enzyme related to the reverse transsulfuration pathway, is functional in Leishmania spp. (2014), J. Eukaryot. Microbiol., 61, 204-213.
[Bhattacharjee 2017] Bhattacharjee, A.; Sinha, A.; Ratia, K.; Yin, L.; Delgado-Rivera, L.; Petukhov, P.A.; Thatcher, G.R.J.; Wardrop, D.J. 2-Arylidene hydrazinecarbodithioates as potent, selective inhibitors of cystathionine gamma-lyase (CSE) (2017), ACS Med. Chem. Lett., 8, 1241-1245 .
[El-Sayed 2015b] El-Sayed, A.S.; Yassin, M.A.; Khalaf, S.A.; El-Batrik, M.; Ali, G.S.; Esener, S. Biochemical and pharmacokinetic properties of PEGylated cystathionine gamma-lyase from Aspergillus carneus KF723837 (2015), J. Mol. Microbiol. Biotechnol., 25, 301-310 .
[Araki 2023] Araki, S.; Takata, T.; Ono, K.; Sawa, T.; Kasamatsu, S.; Ihara, H.; Kumagai, Y.; Akaike, T.; Watanabe, Y.; Tsuchiya, Y. Cystathionine gamma-lyase self-inactivates by polysulfidation during cystine metabolism (2023), Int. J. Mol. Sci., 24, 9982.
[Yao 2022] Yao, S.; Wei, C.; Lin, H.; Zhang, P.; Liu, Y.; Deng, Y.; Huang, Q.; Xie, B. Cystathionine gamma-lyase regulate psilocybin biosynthesis in Gymnopilus dilepis mushroom via amino acid metabolism pathways (2022), J. Fungi (Basel), 8, 870.